Reaction class: C2y-C5x:*-*:C1y+C2y+O1a-C1y+C5x+O5x; C2y-C5x:*-*:C2y+C7x+O1a-C5x+C7x+O5x
KEGG reaction class RC00092 (atom-type changes at the reaction centre, the different atoms and the matched atoms)

Substrate-product pairs
* Ascorbate / Dehydroascorbate

Reactions
* Oxygen + 2 Ascorbate <=> 2 Dehydroascorbate + 2 H2O (R00068)
* Ascorbate + Hydrogen peroxide <=> Dehydroascorbate + 2 H2O (R00644)
* Dehydroascorbate + 2 Glutathione <=> Glutathione disulfide + Ascorbate (R01108)
* Ascorbate + 2 Ferricytochrome c <=> Dehydroascorbate + 2 Ferrocytochrome c + 2 H+ (R07679)
* Trypanothione + Dehydroascorbate <=> Trypanothione disulfide + Ascorbate (R08358)

Pathways
* Ascorbate and aldarate metabolism (rn00053)
* Glutathione metabolism (rn00480)
* Metabolic pathways (rn01100)

Orthologs
* L-galactono-1,4-lactone dehydrogenase [EC:1.3.2.3] (K00225)
* L-ascorbate oxidase [EC:1.10.3.3] (K00423)
* L-ascorbate peroxidase [EC:1.11.1.11] (K00434)
* glutathione dehydrogenase/transferase [EC:1.8.5.1 2.5.1.18] (K21888)
* glutathione dehydrogenase/transferase [EC:1.8.5.1 2.5.1.18] (K29001)
